FEB1B-Elongin C-Elongin B E3 ubiquitin ligase complex
Organism: Homo sapiens
Complex Portal accession: CPX-2218
Also called: CRL2(FEM1B); CBC(FEM1B) complex

E3 ubiquitin ligase complex which targets degradation signals (degrons) within the C-termini of substrate proteins in a pathway termed destruction via C-end degrons (DesCEND). The C-degron is generally a motif of fewer than ten residues C-degrons ending with -G-L-D-R and can be present in full-length proteins, truncated proteins or proteolytically cleaved forms.Targets include the C-degron of CDK5R1 (Q15078).

Properties: The cullin protein (CUL2) acts as an assembly factor that provides a scaffold for assembly of a RING box-domain protein (RBX1), the adaptor subunits (ELOB and ELOC) and a substrate receptor (FEM1B) which in turn recognize specific substrate proteins for ubiquitination.

Gene Ontology: Cul2-RING ubiquitin ligase complex (GO:0031462); ubiquitin protein ligase activity (GO:0061630); ubiquitin-dependent protein catabolic process via the C-end degron rule pathway (GO:0140627)

Components:
RBX1 (E3 ubiquitin-protein ligase RBX1, UniProt P62877)
CUL2 (Cullin-2, UniProt Q13617)
ELOC (Elongin-C, UniProt Q15369)
ELOB (Elongin-B, UniProt Q15370)
FEM1B (Protein fem-1 homolog B, UniProt Q9UK73)

EC: 2.3.2.27
Reactome: R-HSA-8863196
Evidence: physical interaction evidence used in manual assertion (ECO:0000353); intact:EBI-2659471
References: PMID 32627813, PMID 29779948, PMID 15601820, PMID 33398168